Operon: katE
Species: Escherichia coli K-12 MG1655
Database: RegulonDB 14.5
Location: 1813867-1816128, forward strand
Promoter sequences: the transcription start is the capital letter

Genes in order:
1. katE (b1732): catalase HPII

Transcription units:
- katE, from promoter katEp (sigma38), start -53 from katE, sequence aacaccgtttccagaatagtctccgaagcgggatctggctggtggtctatagttagagagTtttttgaccaaaacagcggc; activated by [2Fe-2S] cluster, ppGpp; repressed by Fis; ends at a mapped terminator. Weak evidence, PMID 1987146, 3045091, 9199247, 12589799, 32385082.
